Reaction: Fatty acid 11-cis-retinol [side 1] = Fatty acid 11-cis-retinol [side 2]
Mass and charge balanced. Transport between compartments.
Compounds:
- Fatty acid 11-cis-retinol (MNXM146564; biggM:11_cis_retfa)

The same reaction in each source database:
- BiGG: Fatty acid 11-cis-retinol [model boundary] = Fatty acid 11-cis-retinol [extracellular]
- BiGG: Fatty acid 11-cis-retinol [extracellular] = Fatty acid 11-cis-retinol [cytosol]
- BiGG: Fatty acid 11-cis-retinol [model boundary] = Fatty acid 11-cis-retinol [cytosol]

Names: Fatty acid 11-cis-retinol exchange; Fatty acid retinol efflux (11-cis); Sink 11 cis retfa

Source identifiers: BiGG EX_11_cis_retfa_e, BiGG RETFAt2, BiGG SK_11_cis_retfa_c
MetaNetX MNXR103998
